EC 3.1.7.3: monoterpenyl-diphosphatase (BRENDA)
Reaction: a monoterpenyl diphosphate + H2O = a monoterpenol + diphosphate
Class: Hydrolases > Acting on ester bonds > Diphosphoric-monoester hydrolases
Synonyms: bornyl pyrophosphate hydrolase, monoterpenyl-pyrophosphatase, BPP hydrolase, pyrophosphate hydrolase
BRENDA pathways: isoprenoid biosynthesis
KEGG pathways: Biosynthesis of secondary metabolites; Monoterpenoid biosynthesis
MetaCyc pathways: (+)-camphor biosynthesis; geraniol and geranial biosynthesis; nepetalactone biosynthesis; nerol biosynthesis; secologanin and strictosidine biosynthesis

Protein:
- sage; Salvia officinalis [Croteau R.; Karp 1979]

Natural substrates and products:
- D-bornyl-diphosphate + H2O -> ? (camphor biosynthesis); Salvia officinalis [Croteau R.; Karp 1979]
- geranyl-diphosphate + H2O -> ? (acyclic precursor of camphor); Salvia officinalis [Croteau R.; Karp 1979]

Substrates and products:
- D-bornyl-diphosphate + H2O -> D-borneol + diphosphate; Salvia officinalis [Croteau R.; Karp 1979]
- D-bornyl-phosphate + H2O -> D-borneol + phosphate; Salvia officinalis [Croteau R.; Karp 1979]
- geranyl-diphosphate + H2O -> geraniol + diphosphate (preference for geranyl-ester for 65 kDa BPP hydrolase); Salvia officinalis [Croteau R.; Karp 1979]
- neryl-diphosphate + H2O -> nerol + diphosphate; Salvia officinalis [Croteau R.; Karp 1979]

Metals and ions:
- Mg2+ (slight stimulation at 10 mM); Salvia officinalis [Croteau R.; Karp 1979]

Inhibitors (-):
- diisopropylfluorophosphate (IC50: 0.8 for 65 kDa BPP hydrolase); Salvia officinalis [Croteau R.; Karp 1979]
- diphosphate (IC50: 0.6 for 65 kDa BPP hydrolase, 2.5 for 20 kDa BPP hydrolase); Salvia officinalis [Croteau R.; Karp 1979]
- F- (IC50: 0.7 mM for 65 kDa BPP hydrolase, 15.5 mM for 20 kDa BPP hydrolase); Salvia officinalis [Croteau R.; Karp 1979]
- Mn2+ (IC50: 0.1 mM for 65 kDa BPP hydrolase, 15.0 mM for 20 kDa BPP hydrolase); Salvia officinalis [Croteau R.; Karp 1979]
- phosphate (IC50: 10.5 mM for 65 kDa BPP hydrolase, 4.3 for 20 kDa BPP hydrolase); Salvia officinalis [Croteau R.; Karp 1979]

IC50:
- 0.1 mM for Mn2+ (IC50: 0.1 mM for 65 kDa BPP hydrolase, 15.0 mM for 20 kDa BPP hydrolase); Salvia officinalis [Croteau R.; Karp 1979]
- 0.6 mM for diphosphate (IC50: 0.6 mM for 65 kDa BPP hydrolase); Salvia officinalis [Croteau R.; Karp 1979]
- 0.7 mM for F- (IC50: 0.7 mM for 65 kDa BPP hydrolase, 15.5 mM for 20 kDa BPP hydrolase); Salvia officinalis [Croteau R.; Karp 1979]
- 0.8 mM for diisopropylfluorophosphate (IC50: 0.8 mM for 65 kDa BPP hydrolase); Salvia officinalis [Croteau R.; Karp 1979]
- 10.5 mM for phosphate (IC50: 10.5 mM for 65 kDa BPP hydrolase, 4.3 for 20 kDa BPP hydrolase); Salvia officinalis [Croteau R.; Karp 1979]
- 2.5 mM for diphosphate (IC50 2.5 mM for 20 kDa BPP hydrolase); Salvia officinalis [Croteau R.; Karp 1979]

KM:
- 0.023 mM for D-bornyl-diphosphate (65 kDa BPP hydrolase); Salvia officinalis [Croteau R.; Karp 1979]
- 0.12 mM for D-bornyl-diphosphate (20 kDa BPP hydrolase); Salvia officinalis [Croteau R.; Karp 1979]

Source tissue:
- leaf; Salvia officinalis [Croteau R.; Karp 1979]

Molecular weight:
- 20000 Da (gel filtration, activity on bornyl-diphosphate and bornyl-monophosphate); Salvia officinalis [Croteau R.; Karp 1979]
- 65000 Da (gel filtration); Salvia officinalis [Croteau R.; Karp 1979]

pH optimum:
- 3.5 (65 kDa BPP hydrolase); Salvia officinalis [Croteau R.; Karp 1979]
- 7.6 (20 kDa BPP hydrolase); Salvia officinalis [Croteau R.; Karp 1979]

pH range:
- 2.5-4.5 (65 kDa BPP hydrolase, 33% of maximum activity above pH 4.5 and below pH 2.5); Salvia officinalis [Croteau R.; Karp 1979]

Storage:
- 0°C, 100 mM Tris-maleate pH 7.0, one week, 50% loss of activity for 20 kDa BPP hydrolase; Salvia officinalis [Croteau R.; Karp 1979]
- 0°C, 100 mM Tris-maleate pH 7.0, one week, less than 15% loss of activity for 65 kDa BPP hydrolase; Salvia officinalis [Croteau R.; Karp 1979]

Purification:
- first step: gel filtration, second step: hydroxylapatite chromatography; Salvia officinalis [Croteau R.; Karp 1979]

Names used:
- pyrophosphate hydrolase; Salvia officinalis [Croteau R.; Karp 1979]

References:
[Croteau R.; Karp 1979] Croteau R.; Karp, F. Biosynthesis of monoterpenes: Hydrolysis of bornyl pyrophosphate, an essential step in camphor biosynthesis, and hydrolysis of geranyl pyrophosphate, the acyclic precursor of camphor, by enzymes from Sage (Salvia officinalis) (1979), Arch. Biochem. Biophys., 198, 523-532.